# E2F7
Organism: Homo sapiens
Identifier: Q96AV8
Protein name: Transcription factor E2F7

Regulation collected from pathway and interaction resources:
E2F1 (Transcription factor E2F1) activates E2F7 [ACSN, SPIKE; PMID 14633988, 18319725]
E2F4 (Transcription factor E2F4) activates E2F7 [ACSN, SPIKE; PMID 14633988, 18319725]
CHEK1 (Serine/threonine-protein kinase Chk1) inhibits E2F7 [SIGNOR; PMID 29363506]
AR (Androgen receptor) regulates transcription of E2F7 [HTRIdb; PMID 20610535]
TP53 (Cellular tumor antigen p53) induces transcription of E2F7 [HOCOMOCO, PAZAR, TRRUST, DoRothEA confidence A; PMID 22802528]
hsa-miR-10b-5p targets the mRNA of E2F7 [miRTarBase; PMID 32592206]
hsa-miR-129 targets the mRNA of E2F7 [miRTarBase; PMID 32052431]
Small molecules without a cited paper, each acts on E2F7: 2733526 [CancerDrugsDB]
Binding partners, no direction known: E2F7 [BioGRID, HPRD; PMID 14633988]

Intercellular roles and location: intracellular